Organism: Escherichia coli O139:H28 (strain E24377A / ETEC)

Sub-pathway: glutathione from L-cysteine and L-glutamate
Step 1 of 2: Glutamate--cysteine ligase, gene gshA (EcE24377A_2971), UniProt A7ZQC1, EC 6.3.2.2
  L-cysteine + L-glutamate + ATP = gamma-L-glutamyl-L-cysteine + ADP + phosphate + H(+) [RHEA:13285]
  Evidence for the pathway: by sequence model

Pathway: glutathione biosynthesis (sulfur metabolism) in Escherichia coli O139:H28 (strain E24377A / ETEC).
